Caption: Fold change (log2[−P/+P]) of primary metabolites and P4Ha in response to P starvation. Fengqing (left column) and Longjing-43 (right column) and from the top to the bottom rows are young shoots (first row), leaves (middle row) and root (button row). YS, L and R represents young shoots, leaves, and root, respectively. Metabolites and metabolic genes inside background color box represents different biosynthesis pathway. The solid arrow shows direct and dotted arrow represents speculated steps in the pathway. The data depicted from and Table 5, positive as increase and negative as decrease in fold change. On the false color scale red indicates increase; blue and green indicates decrease in metabolites and gene. aP4H means prolyl 4-hydroxylase.
Paper: Metabolic Changes of Amino Acids and Flavonoids in Tea Plants in Response to Inorganic Phosphate Limitation. Santosh KC, et al. Int J Mol Sci. 2018 Nov;19(11):3683. PMC6274676, F1
Pathway figure: Fold change (log2[−P/+P]) of primary metabolites and P4Ha in response to P starvation
